TAK1 mediates neuronal pyroptosis in early brain injury after subarachnoid hemorrhage
TAK1 mediates neuronal pyroptosis in early brain injury after subarachnoid hemorrhage. Pengfei Xu, et al. J Neuroinflammation. 2021;18:188. PMC8406585, F10

Schematic diagram for TAK1-mediated neuronal pyroptosis in EBI following SAH. The p-TAK1 level is upregulated following SAH ictus. Inhibition of TAK1 by OZ treatment reduces ROS production and prevents lysosomal cathepsin B releasing into the cytoplasm. ROS and cathepsin B could activate NLRP3 inflammasome. Blockade of TAK1 mitigates neuronal pyroptosis via inhibition of NLRP3 inflammasome and NF-κB signaling pathway. Treatment with OZ shows remarkable therapeutic effects on EBI following SAH

Possible Homo sapiens genes, matched automatically to the figure's text: NLRP3, GSDMD, IL1B
